MNXR97513: dimethylallyltranstransferase (3-hydroxy)

Reaction: diphosphate + 3-hydroxy-geranyl diphsophate = Methyl-3-hydroxyl diphosphate + isopentenyl diphosphate
Not balanced or not checked.
Compounds:
- diphosphate (MNXM11; chebi:33019), HO7P2, charge -3, SMILES [H]OP(=O)([O-])OP(=O)([O-])[O-]
- 3-hydroxy-geranyl diphsophate (MNXM6808; biggM:3hgrdp)
- Methyl-3-hydroxyl diphosphate (MNXM7529; biggM:m3hdp)
- isopentenyl diphosphate (MNXM83; chebi:128769), C5H9O7P2, charge -3, SMILES C=C(C)CCOP(=O)([O-])OP(=O)([O-])[O-]

The same reaction in each source database:
- BiGG DMATT2: Diphosphate + 3-hydroxy-geranyl diphsophate = Isopentenyl diphosphate + Methyl-3-hydroxyl diphosphate
- ModelSEED rxn10498 (dimethylallyltranstransferase (3-hydroxy); DMATT2): Isopentenyldiphosphate + methyl-3-hydroxyl diphosphate = PPi + H+ + 3-hydroxy-geranyl diphsophate
